Vmn1r216 (MGI:MGI:2159696)
Organism: Mus musculus
Type: Gene Ontology causal activity model

Annotated activities:
- Vmn1r216 acts causally upstream of or within response to pheromone [sequence similarity: PMID 11802169]
- Vmn1r216 has pheromone binding [sequence similarity: PMID 11802169]
- Vmn1r216 has pheromone receptor activity [sequence similarity: PMID 11802169]
Other statements:
- Vmn1r216 (located in plasma membrane) [sequence similarity: PMID 11802169]